# NatA
Type: complex
Organism: Homo sapiens
Identifier: SIGNOR-C415
Members: NAA10, NAA15

Curated causal relations that act on it:
NAA10 (N-alpha-acetyltransferase 10) is a component of NatA (complex).
  Evidence (PMID 15496142; Homo sapiens, HEK-293 cell): Protein acetyltransferases and deacetylases have been implicated in oncogenesis, apoptosis and cell cycle regulation. Most of the protein acetyltransferases described acetylate epsilon-amino groups of lysine residues within proteins. We now describe the human homologue of Nat1p, NATH (NAT human), as the partner of the hARD1 (human ARD1) protein. Included in the characterization of the NATH and hARD1 proteins is the following: (i) endogenous NATH and hARD1 proteins are expressed in human epithelial, glioma and promyelocytic cell lines; (ii) NATH and hARD1 form a stable complex, as investigated by reciprocal immunoprecipitations followed by MS analysis; (iii) NATH-hARD1 complex expresses N-terminal acetylation activity; (iv) NATH and hARD1 interact with ribosomal subunits, indicating a co-translational acetyltransferase function

NAA15 (N-alpha-acetyltransferase 15, NatA auxiliary subunit) is a component of NatA (complex).
  Evidence (PMID 15496142; Homo sapiens, HEK-293 cell): Protein acetyltransferases and deacetylases have been implicated in oncogenesis, apoptosis and cell cycle regulation. Most of the protein acetyltransferases described acetylate epsilon-amino groups of lysine residues within proteins. We now describe the human homologue of Nat1p, NATH (NAT human), as the partner of the hARD1 (human ARD1) protein. Included in the characterization of the NATH and hARD1 proteins is the following: (i) endogenous NATH and hARD1 proteins are expressed in human epithelial, glioma and promyelocytic cell lines; (ii) NATH and hARD1 form a stable complex, as investigated by reciprocal immunoprecipitations followed by MS analysis; (iii) NATH-hARD1 complex expresses N-terminal acetylation activity; (iv) NATH and hARD1 interact with ribosomal subunits, indicating a co-translational acetyltransferase function